SCARA3 (scavenger receptor class A, member 3)
Signalling relations curated in SPIKE. Organism: Homo sapiens.

Member of: Rhodopsin-gamma (family)
Upstream: TP53 regulates (effect not stated) SCARA3 by transcription regulation. Automated transfer [Riley 2008, PMID 18431400]